Pde1c: innate immunity interactions
Curated in InnateDB. Organism: Mus musculus.

- Zfp322a interacts with Pde1c (physical association; Pde1c dna). chromatin immunoprecipitation array, embryonic stem cell line, PMID 24550733